Causal activity model. Organism: Danio rerio.

1. chromatin binding, enabled by ctcf [direct assay: PMID 32334414]

Gene products: ctcf

Model: chromatin binding enabled by ctcf Drer